Ortholog: Eph receptor A5
KEGG ortholog K05106
Symbol: EPHA5, EHK1, TYRO4
EC: 2.7.10.1

[Pathways]
Axon guidance (map04360)

[Functional classification]
KEGG Orthology (KO) > Brite Hierarchies > Protein families: metabolism > Protein kinases
Enzymes > 2. Transferases > 2.7  Transferring phosphorus-containing groups > 2.7.10  Protein-tyrosine kinases > 2.7.10.1  receptor protein-tyrosine kinase
Protein kinases > Receptor tyrosine kinases (RTK) > EPH family [OT]

[Genes in model organisms]
Homo sapiens (human): EPHA5
Mus musculus (house mouse): Epha5
Rattus norvegicus (rat): Epha5
Danio rerio (zebrafish): unm_sa34860

[Cross-references]
GO: 0005003

[References]
Zhou R et al. Isolation and characterization of Bsk, a growth factor receptor-like tyrosine kinase associated with the limbic system. J Neurosci Res 37:129-43 (1994) PMID:8145300
Pitulescu ME and Adams RH. Eph/ephrin molecules--a hub for signaling and endocytosis. Genes Dev 24:2480-92 (2010) doi:10.1101/gad.1973910
